SynGO synapse annotation of Cntn5
Organism: Mus musculus
Type: Gene Ontology causal activity model
Rationale: Fig 2: Proprioceptive sensory neurons that synapse onto motor neurons in the spinal cord receive axo-axonic inputs from GABAergic inhibitory interneurons or GABApre neurons. Loss of NB-2 resulted in a decrease of GABApre boutons onto sensory presynapses. 12/10/2017 Pim - The study uses a general Contactin-5/NB-2 KO making the site of action (pre/postsynaptic) unclear. However, in Fig.1 the authors show that Contactin-5/NB-2 is only expressed by proprioceptive sensory neurons and not by motorneurons. The site of action or Contactin-5/NB-2 in synapse organization must therefore be presynaptic. In Fig.2 a positive correlational relationship between level of presynaptic Contactin-5/NB-2 expression and the number of boutons in line with this idea.. Experimental description: "mouse strains were used in this study"
Gene products: Cntn5

Annotated activities:
1. activity of Cntn5 [knockout, microscopy: PMID 24411736]
   part of: presynapse assembly (occurs in GABA-ergic synapse (part of spinal cord)) [PMID 24411736]